EC 4.1.2.28: 2-dehydro-3-deoxy-D-pentonate aldolase

Reaction catalysed:
- 2-dehydro-3-deoxy-D-arabinonate = glycolaldehyde + pyruvate
Other names: 2-keto-3-deoxy-D-pentonate aldolase
Class: Lyases (EC 4.-.-.-) > Carbon-carbon lyases (EC 4.1.-.-) > Aldehyde-lyases (EC 4.1.2.-)
Rhea reactions: 2-dehydro-3-deoxy-D-arabinonate = glycolaldehyde + pyruvate (RHEA:20609)

Swiss-Prot proteins (2 in 1 organisms):
- Escherichia coli (strain K12): yagE (P75682), yjhH (P39359)
